Type: protein
Organism: Homo sapiens

Curated causal relations that act on it:
- FLT3 (Receptor-type tyrosine-protein kinase FLT3) increases the expression of [this protein] by transcriptional regulation (indirect).
  Evidence (PMID 12468433; Mus musculus): We have also found [this protein] and SOCS3 specifically induced in 32D/Flt3-ITD, both of which are STAT3/5 target genes and known negative regulators of receptor signaling
- IRF1 (Interferon regulatory factor 1) increases the expression of [this protein] by transcriptional regulation (indirect).
  Evidence (PMID 22291912; Homo sapiens): [this protein] induction by LPS was dependent on the type I IFN regulated transcription factors IRF1 and IRF3 as shown by using silencing RNAs for IRFs.
- IRF3 (Interferon regulatory factor 3) increases the expression of [this protein] by transcriptional regulation (indirect).
  Evidence (PMID 22291912; Homo sapiens): [this protein] induction by LPS was dependent on the type I IFN regulated transcription factors IRF1 and IRF3 as shown by using silencing RNAs for IRFs.
- STAT5A (Signal transducer and activator of transcription 5A) increases the expression of [this protein] by transcriptional regulation.
  Evidence (PMID 12468433; Mus musculus): We have also found [this protein] and SOCS3 specifically induced in 32D/Flt3-ITD, both of which are STAT3/5 target genes and known negative regulators of receptor signaling

Regulated entity: SOCS2
Identifier: O14508
Protein name: Suppressor of cytokine signaling 2